Three pathways for the specific incorporation of selenium into biological macromolecules
A Selenium-Dependent Xanthine Dehydrogenase Triggers Biofilm Proliferation in Enterococcus faecalis through Oxidant Production  . Milan Srivastava, et al. J Bacteriol. 2011 Apr;193(7):1643-1652. PMC3067645, F1

Three pathways for the specific incorporation of selenium into biological macromolecules. Selenophosphate is required for synthesis of selenocysteine (SeCys)-containing selenoproteins via cotranslational insertion of SeCys via selC tRNA that is first charged with serine. A specific elongation factor (SelB) interacts with the selenocysteine insertion sequence mRNA element located 3′ to the UGA codon (encoding the 21st amino acid, SeCys). This pathway was best defined in E. coli using the FDHH enzyme as the model (, , ). Selenophosphate is also required as a metabolic precursor for modification of uridine residues in several tRNAs (not SeCys tRNAs) to form 2-selenouridine. Both selenophosphate synthetase (SelD) and YbbB proteins have been shown to be required for this production of the selenouridine residue (). In the third pathway, the incorporation of selenium into SDMHs in a labile form is not understood, and the dependence of this pathway on selenophosphate has not yet been established, although this labile form of selenium has been shown to occur in several molybdoenzymes isolated from clostridial species (, , , -, , ). It has been proposed that this pathway exists in E. faecalis, based on two computational studies (, ), and that the first and second pathways are absent.

Automatic matches of the figure's words to Homo sapiens gene names (unchecked): HSD17B6, ADH5, EEFSEC
